MNXR112551: (+)-copalyl diphosphate-lyase (isopimara-7,15-diene-forming)

Reaction: diphosphate + isopimara-7,15-diene = (+)-copalyl diphosphate
Mass and charge balanced.
Compounds:
- diphosphate (MNXM11; chebi:33019), HO7P2, charge -3, SMILES [H]OP(=O)([O-])OP(=O)([O-])[O-]
- isopimara-7,15-diene (MNXM4019; chebi:52280), C20H32, charge 0, SMILES C=C[C@@]1(C)CC[C@H]2C(=CC[C@H]3C(C)(C)CCC[C@]23C)C1
- (+)-copalyl diphosphate (MNXM738940; chebi:58635), C20H33O7P2, charge -3, SMILES C=C1CC[C@H]2C(C)(C)CCC[C@]2(C)[C@H]1CC/C(C)=C/COP(=O)([O-])OP(=O)([O-])[O-]
EC numbers: 4.2.3.44 (isopimara-7,15-diene synthase)

The same reaction in each source database:
- KEGG R09111 ((+)-copalyl diphosphate-lyase (isopimara-7,15-diene-forming)): Copalyl diphosphate <=> Isopimara-7,15-diene + Diphosphate
- MetaCyc RXN-8514: (+)-copalyl diphosphate => (+)-isopimara-7,15-diene + diphosphate
- Rhea 26128: (+)-copalyl diphosphate = isopimara-7,15-diene + diphosphate
- ModelSEED rxn15976 (Copalyl diphosphate-lyase (isopimara-7,15-diene-forming); PaTPS-Iso; R09111; copalyl diphosphate-lyase (isopimara-7,15-diene-forming); isopimara-7,15-diene synthase): Copalyl diphosphate = PPi + H+ + Isopimara-7,15-diene
- ModelSEED rxn24971 (copalyl diphosphate-lyase (isopimara-7,15-diene-forming); Copalyl diphosphate-lyase (isopimara-7,15-diene-forming); PaTPS-Iso; RXN-8514.d; isopimara-7,15-diene synthase): Copalyl diphosphate = PPi + H+ + Isopimara-7,15-diene
